Dopamine Receptors: Is It Possible to Become a Therapeutic Target for Depression?
Dopamine Receptors: Is It Possible to Become a Therapeutic Target for Depression?. Fangyi Zhao, et al. Front Pharmacol. 2022;13:947785. PMC9428607, F3

Schematic diagram of the dopamine receptor complex signaling cascade. D1-D2 heterodimers induce calcium release via a Gαq-dependent pathway, distinct from Gs/Golf- or Gi/Go- dependent pathways activated by D1 receptor heterodimers or D2 receptor heterodimers. D1-D2 heterodimers trigger calcium signaling by activating Gαq and PLC, leading to the activation of calmodulin kinase II-α(CaMKIIα). When calcium ions enter cells through various ion channels on the membrane, CaMKIIα is activated. Activation of CaMKIIα promotes its autophosphorylation, which binds to GluN2B and phosphorylates GluN2B at the S1303 site (p-GluN2B). Studies have shown that the interaction between GluN2B and CaMKIIα is significant for the synaptic CaMKIIα localization and activity. Phosphorylation of GluA1 and GluN2B plays a key role in the glutamatergic transmission and is regulated by the D1-D2 heterodimers signaling pathway. Inhibition of the recruitment, deletion, or activity of Ca(2+)-permeable AMPA receptors (CP-AMPARs) would interfere with long-term depression. CaMKIIα/BDNF/CREB-dependent neural plasticity pathways may be an important target for dopamine receptor complex research. D1R, dopamine D1-like receptor; D2R, dopamine D2-like receptor; PLC, Phospholipase C; IP3, Inositol triphosphate; CamKII, Calmodulin kinase II; p-CamKII, Phosphorylated CamKII; GluA1, glutamate A1; GluN2B, Glutamate Receptor Ionotropic, NMDA 2B; CP-AMPARs, calcium-permeable AMPA receptors; AC, Adenylyl cyclase; cAMP, cyclic adenosine monophosphate; CREB, cAMP-response element-binding protein; p-CREB, Phosphorylated-CREB; BDNF, Brain-Derived Neurotrophic Factor.
